Drug group: Proxazole
KEGG drug group DG00048

[Members]
D05644  Proxazole (USAN/INN)
D01650  Proxazole citrate (JAN/USAN)

[Comment]
ATC code: A03AX07
